D-glycero-D-manno-heptose 7-phosphate biosynthesis in Shigella dysenteriae serotype 1 (strain Sd197)

Class: Carbohydrate biosynthesis

Sub-pathway: D-glycero-alpha-D-manno-heptose 7-phosphate and D-glycero-beta-D-manno-heptose 7-phosphate from sedoheptulose 7-phosphate
Step 1 of 1: Phosphoheptose isomerase, gene gmhA (SDY_0248), UniProt Q32JN6, EC 5.3.1.28
  2 D-sedoheptulose 7-phosphate = D-glycero-alpha-D-manno-heptose 7-phosphate + D-glycero-beta-D-manno-heptose 7-phosphate [RHEA:27489]
  Cofactors: Zn(2+)
  Location: Cytoplasm
  Function: Catalyzes the isomerization of sedoheptulose 7-phosphate in D-glycero-D-manno-heptose 7-phosphate.
  Evidence for the pathway: by sequence model
